Organism: Homo sapiens
Source: UniProt tissue, tissue

Members (4):
1. CDKN1A, GTF2I, POLR1F, PTEN

Category: All adult tissues